Reaction: hydrogencarbonate (MNXM1094693) + NADH (MNXM10) + 3,4-dihydroxybenzoate (MNXM1137687) + H(+) (MNXM1) = (3S,4R)-3,4-dihydroxycyclohexa-1,5-diene-1,4-dicarboxylate (MNXM1866) + NAD(+) (MNXM8) + H2O (WATER)
Mass and charge balanced.
Compounds:
- hydrogencarbonate (MNXM1094693; chebi:17544), CHO3, charge -1, SMILES [H]OC(=O)[O-]
- NADH (MNXM10; chebi:57945), C21H27N7O14P2, charge -2, SMILES NC(=O)C1=CN([C@@H]2O[C@H](COP(=O)([O-])OP(=O)([O-])OC[C@H]3O[C@@H](N4C=NC5=C4N=CN=C5N)[C@H](O)[C@@H]3O)[C@@H](O)[C@H]2O)C=CC1
- 3,4-dihydroxybenzoate (MNXM1137687; chebi:36241), C7H5O4, charge -1, SMILES O=C([O-])C1=CC(O)=C(O)C=C1
- H(+) (MNXM1; mnx:PROTON), H, charge 1, SMILES [H+]
- (3S,4R)-3,4-dihydroxycyclohexa-1,5-diene-1,4-dicarboxylate (MNXM1866; chebi:57412), C8H6O6, charge -2, SMILES O=C([O-])C1=C[C@H](O)[C@@](O)(C(=O)[O-])C=C1
- NAD(+) (MNXM8; chebi:57540), C21H26N7O14P2, charge -1, SMILES NC(=O)C1=CC=C[N+]([C@@H]2O[C@H](COP(=O)([O-])OP(=O)([O-])OC[C@H]3O[C@@H](N4C=NC5=C4N=CN=C5N)[C@H](O)[C@@H]3O)[C@@H](O)[C@H]2O)=C1
- H2O (WATER; mnx:WATER), H2O, charge 0, SMILES [H]O[H]

The same reaction in each source database:
- MetaCyc: (1R,6S)-dihydroxycyclohexa-2,4-diene-1,4-dicarboxylate + H2O + NAD+ => H+ + protocatechuate + NADH + hydrogen carbonate
- ModelSEED: H2O + NAD + Terephthalate-1,2-cis-dihydrodiol = NADH + H+ + Protocatechuate + H2CO3

Names: DCDPC-RXN.c; (3S,4R)-3,4-dihydroxycyclohexa-1,5-diene-1,4-dicarboxylate dehydrogenase
EC numbers: 1.3.1.53 ((3S,4R)-3,4-dihydroxycyclohexa-1,5-diene-1,4-dicarboxylate dehydrogenase)
Source identifiers: MetaCyc DCDPC-RXN, ModelSEED rxn19448
MetaNetX MNXR115818
